One subsystem of Published model iMO1056, a genome-scale metabolic model of Pseudomonas aeruginosa PAO1: 2 reactions and 2 genes.
The model file names no subsystems; reactions are grouped by the subsystem or pathway that their identifiers have in BiGG, VMH, KEGG or MetaCyc, so a group may be only a fragment of its pathway.

- 5-amino-1-(5-phospho-D-ribosyl)imidazole + H2O -> 4-Amino-5-hydroxymethyl-2-methylpyrimidine + Glycolaldehyde + 0.5 O2 + Phosphate in the cytosol. 4-amino-5-hydroxymethyl-2-methylpyrimidine synthetase, encoded by thiC.
- ATP + Thiamin <-> ADP + H+ + Thiamin monophosphate in the cytosol. thiamine kinase, encoded by rbsK.

Subsystem: Thiamine metabolism